# cutinase-like protein
KEGG ortholog K27358
Symbol: cut1_2_4_7
EC: 3.1.1.-

Functional classification
KEGG Orthology (KO) > Not Included in Pathway or Brite > Unclassified: metabolism > Enzymes with EC numbers

Genes in model organisms
Mycobacterium tuberculosis H37Rv: cut1, cfp21, cut2, cut4

References
West NP et al. Cutinase-like proteins of Mycobacterium tuberculosis: characterization of their variable enzymatic functions and active site identification. FASEB J 23:1694-704 (2009) PMID:19225166
